# dsl-4
Organism: Caenorhabditis elegans

Receptors in cell-cell communication lists:
1. glp-1 (Protein glp-1): listed by Armingol 2022; Notch signaling; membrane-bound; DLL to Notch; literature supported
2. lin-12 (Protein lin-12): listed by Armingol 2022; Notch signaling; membrane-bound; DLL to Notch; literature supported